Reaction: NAD+ + GDP-6-deoxy-D-talose <-> NADH + H+ + GDP-4-dehydro-D-rhamnose (SABIO-RK)